Cysteine synthase, mitochondrial (OASC, UniProt Q43725)

Organism: Arabidopsis thaliana
EC: 2.5.1.47

Function:
Acts as a cysteine synthase. Plays a role in the sulfide detoxification in mitochondria.

Reactions catalysed:
O-Acetylserine + Hydrogen sulfide => Hydrogen Ion + Acetic acid + L-Cysteine